Organism: Burkholderia thailandensis (strain ATCC 700388 / DSM 13276 / CCUG 48851 / CIP 106301 / E264)

Sub-pathway: L-glutamate 5-semialdehyde from L-glutamate
Step 1 of 2: Glutamate 5-kinase, gene proB (BTH_I1143), UniProt Q2SZF9, EC 2.7.2.11
  L-glutamate + ATP = L-glutamyl 5-phosphate + ADP [RHEA:14877]
  Location: Cytoplasm
  Function: Catalyzes the transfer of a phosphate group to glutamate to form L-glutamate 5-phosphate.
  Evidence for the pathway: by sequence model
Step 2 of 2: Gamma-glutamyl phosphate reductase, gene proA (BTH_I1214), UniProt Q2SZ88, EC 1.2.1.41
  L-glutamate 5-semialdehyde + phosphate + NADP(+) = L-glutamyl 5-phosphate + NADPH + H(+) [RHEA:19541]
  Location: Cytoplasm
  Evidence for the pathway: by sequence model

Pathway: L-proline biosynthesis (amino-acid biosynthesis) in Burkholderia thailandensis (strain ATCC 700388 / DSM 13276 / CCUG 48851 / CIP 106301 / E264).
